Defective SLC24A5 causes oculocutaneous albinism 6 (OCA6)

Organism: Homo sapiens
Source: Reactome R-HSA-5619036

Five members of the NCKX (SLC24) family are all able to exchange one Ca2+ and one K+ for four Na+. SLC24A5 (NCKX5, located on the trans-Golgi membrane) is the prediminant K+-dependent Na+/Ca2+ exchanger in melanocytes and is one of a handful of genes thought to play a role in determining human skin colour (Wilson et al. 2013). Defects in SLC24A5 can cause oculocutaneous albinism 6 (OCA6; MIM:113750), a disorder characterised by a reduction or complete loss of melanin in the skin, hair and eyes. Patients with this condition show accompanied eye symptoms (Kamaraj & Purohit 2014, Morice-Picard et al. 2014).
PMID: 25093188, 23985994, 23224873

Part of: SLC transporter disorders

Steps:

Step 1: Defective SLC24A5 does not exchange cytosolic 4Na+ for Golgi luminal Ca2+, K+
Failed reaction: it does not take place, and no products form. Normal inputs: K+ [Golgi lumen] + 4 Na+ [cytosol] + Ca2+ [Golgi lumen]
Defective catalyst: SLC24A5 mutants [trans-Golgi network membrane], lacking its normal calcium, potassium:sodium antiporter activity
Five members of the NCKX (SLC24) family are all able to exchange one Ca2+ and one K+ for four Na+. SLC24A5 (NCKX5, located on the trans-Golgi membrane) is the prediminant K+-dependent Na+/Ca2+ exchanger in melanocytes and is one of a handful of genes thought to play a role in determining human skin colour. Defects in SLC24A5 can cause oculocutaneous albinism 6 (OCA6; MIM:113750), a disorder characterised by a reduction or complete loss of melanin in the skin, hair and eyes. Patients with this condition show accompanying eye symptoms. Mutations causing OCA6 are W591* and L454Ffs*33 (Mondal et al. 2012, Wei et al. 2013).
Where:
  SLC24A5 mutants = any of SLC24A5 L454Ffs*33, SLC24A5 W591*
  SLC24A5 L454Ffs*33: with Replacement of residues 454 to 485 by FSSSLQWLETRQKVGNSLPIIILGACYIISSI
PMID: 23010199, 23364476

Members (1): SLC24A5